FalkenburgerDicksonHille2013 (Virtual Cell model, repository virtualcell/vcdb)

cloned from 'FalkenburgerDicksonHille2013' owned by user hillelab
cloned from 'FDH2011' owned by user bfalken
model published as Falkenburger, Jensen, Hille, Journal of General Physiology, Feb. 2010. 
Application of Oxo-M is from t=100-130 s.
Activation of VSP is from t =100-102 s.

Compartments: EX; Ca_store; C; M; ERM

Species
- IP3_pipette [EX]: initial 0
- PI4P_M [M]: initial 4000
- PH_YFP_PIP2_M [M]: initial 0
- KCNQ_M [M]: initial 4
- inactiveIP3R [ERM]: initial 0
- IP3_PH_YFP_C [C]: initial 0
- PI_M [M]: initial 140000
- RLG_GDP_M [M]: initial 0
- RL_M [M]: initial 0
- GaGTP_PLC_M [M]: initial 0
- GaGTP_M [M]: initial 0
- RLGbeta_M [M]: initial 0
- Gbeta_M [M]: initial 0
- C1_dom_C [C]: initial 0
- K_C [C]: initial 100000
- Ca_C [C]: initial 0.13
- RGbeta_M [M]: initial 0
- R_M [M]: initial 500
- noninactiveIP3R [ERM]: initial 1
- boundPIP2_M [M]: initial (( - 1.0 + foldPIP2) * PIP2_M)
- IP3_LibraVIII_C [C]: initial 0
- LibraVIII_C [C]: initial 0
- G_GDP_M [M]: initial 40
- RG_GDP_M [M]: initial 0
- Ga_GDP_M [M]: initial 0
- DAG_M [M]: initial 13
- oxoM_EX [EX]: initial 0
- PA_2AG_M [M]: initial 0
- PLC_M [M]: initial 10
- PH_YFP_C [C]: initial 0
- PIP2_M [M]: initial 5000
- OxoM_conc_EX [EX]: initial 10
- Ca_Fura4F_C [C]: initial 0
- Ca_Ca_store [Ca_store]: initial 400
- Fura4F_C [C]: initial 0
- IP3_C [C]: initial 0.02
- Palk_C1 [C]: initial 1
- Palk_C2 [C]: initial 0
- Palk_C3 [C]: initial 0
- Palk_O4 [C]: initial 0
- C1_DAG_M [M]: initial 0
- GaGDP_PLC_M [M]: initial 0
- K_EX [EX]: initial 0
- KCNQ_PIP2_M [M]: initial 0

Reactions
1. Cabind_Fura4F: Ca_C [C] + Fura4F_C [C] <=> Ca_Fura4F_C [C]
   rate = (((Kf * Ca_C) * Fura4F_C) - (Kr * Ca_Fura4F_C))
   with Kf = speed_Ca_Fura4F s-1.uM-1, Kr = (speed_Ca_Fura4F * kd_Fura4F) s-1, speed_Ca_Fura4F = 10 uM-1.s-1, kd_Fura4F = 0.77 uM
   in C
2. IP3_LibraVIII: IP3_C [C] + LibraVIII_C [C] <=> IP3_LibraVIII_C [C]
   rate = (((Kf * IP3_C) * LibraVIII_C) - (Kr * IP3_LibraVIII_C))
   with Kf = speed_LibraVIII s-1.uM-1, Kr = (speed_LibraVIII * KD_LibraVIII) s-1, speed_LibraVIII = 1 uM-1.s-1, KD_LibraVIII = 0.5 uM
   in C
3. PLC_on_PI4P: PI4P_M [M] <=> DAG_M [M]
   modifier: GaGTP_PLC_M [M] (raises the rate)
   rate = (PI4P_M * PLC_efficiency_PIP * (PLC_basal + (GaGTP_PLC_M * K_plc)))
   with PLC_efficiency_PIP = 1 1
   in M
4. NE_RG: RG_GDP_M [M] <=> GaGTP_M [M] + RGbeta_M [M]
   rate = ((Kf * RG_GDP_M) - ((Kr * GaGTP_M) * RGbeta_M))
   with Kf = 1.5e-05 s-1, Kr = 0 um2.s-1.molecules-1
   in M
5. L1: R_M [M] + oxoM_EX [EX] <=> RL_M [M]
   rate = (((Kf * R_M) * oxoM_EX) - (Kr * RL_M))
   with Kf = KfL1 s-1.uM-1, Kr = KrL1 s-1
   in M
6. h_reaction_IP3Rinactivation: noninactiveIP3R [ERM] <=> inactiveIP3R [ERM]
   modifier: Ca_C [C]
   rate = - ((KD_inh_Ca_IP3R - ((Ca_C + KD_inh_Ca_IP3R) * h)) * Kon_Ca_IP3R)
   with KD_inh_Ca_IP3R = 0.2 uM, Kon_Ca_IP3R = 2.7 molecules.um-2.uM-1.s-1
   in ERM
7. PIP5K_5Pase: PI4P_M [M] <=> PIP2_M [M]
   rate = ((Kf * PI4P_M) - (Kr * PIP2_M))
   with Kf = (foldPIP2 * (((t < start) * k5K_rest) + ((t >= start) * (t < end) * k5k_Oxo) + ((t >= end) * k5K_recovery))) s-1, Kr = (0.014 * foldPIP2) s-1, k5K_rest = 0.02 s-1, k5k_Oxo = (k5K_rest + ((stim_5k - k5K_rest + k5k_base) * scale5K * (1.0 - exp(((start - t) / tau_stim_onset))))) s-1, k5K_recovery = ((exp(((end - t) / tau_stim_recovery)) * scale5K * (stim_5k - k5K_rest + k5k_base)) + k5K_rest) s-1, scale5K = 1 1
   in M
8. NE_G: G_GDP_M [M] <=> GaGTP_M [M] + Gbeta_M [M]
   rate = ((Kf * G_GDP_M) - ((Kr * GaGTP_M) * Gbeta_M))
   with Kf = 1.5e-05 s-1, Kr = 0 um2.s-1.molecules-1
   in M
9. GTPase_Ga: GaGTP_M [M] <=> Ga_GDP_M [M]
   rate = (Kf * GaGTP_M)
   with Kf = 0.026 s-1
   in M
10. IP3deg_Palk: IP3_C [C] => (nothing)
   modifier: Ca_C [C]
   rate = (Kf * IP3_C)
   with Kf = (r_Palk_IP3ase * (k5P + (k3K * Ca_C * Ca_C / ((Ca_C * Ca_C) + (kdeg * kdeg))))) s-1, Kr = 0 uM.s-1, k3K = 40 s-1, r_Palk_IP3ase = 0 1, k5P = 0.005 s-1, kdeg = 0.4 uM
   in C
11. r12: Palk_C1 [C] <=> Palk_C2 [C]
   modifier: IP3_C [C]
   rate = ((Kf * Palk_C1) - (Kr * Palk_C2))
   with Kf = (q12 * perms2pers) s-1, Kr = (q21 * perms2pers) s-1, q12 = 0.74 1, q21 = ((VP21 / (1.0 + (kp21 * (IP3_nM ^ 3.0)))) + bp21) 1, VP21 = 0.0949 1, IP3_nM = (IP3_C * uM2nM) 1, bp21 = 0.11 1, kp21 = 5e-10 1
   in C
12. r23: Palk_C2 [C] <=> Palk_C3 [C]
   modifiers: IP3_C [C], Ca_C [C]
   rate = ((Kf * Palk_C2) - (Kr * Palk_C3))
   with Kf = (q23 * perms2pers) s-1, Kr = (q32 * perms2pers) s-1, q23 = (alpha23 * p23 * P23) 1, q32 = (alpha32 * p32 * P32) 1, p32 = (((V32 / ((k32 ^ 3.0) + (Ca_nM ^ 3.0))) + b32) * ((Vm32 * (Ca_nM ^ 7.0) / ((km32 ^ 7.0) + (Ca_nM ^ 7.0))) + bm32)) 1, P32 = ((VP32 * (IP3_nM ^ 3.0) / (1.0 + (kp32 * (IP3_nM ^ 3.0)))) + bp32) 1, alpha32 = 50 1, VP32 = 3e-12 1, IP3_nM = (ip3_Palk_scale_factor * IP3_C * uM2nM) 1, bp32 = 0 1, kp32 = 1.5e-10 1, b32 = 0.005 1, km32 = 150 1, V32 = 7e+06 1, bm32 = 0.03 1, k32 = 520 1, Ca_nM = (Ca_C * uM2nM) 1, Vm32 = 1.06 1, p23 = (a23 - (((V23 / ((k23 ^ 2.0) + (Ca_nM ^ 2.0))) + b23) * ((Vm23 * (Ca_nM ^ 5.0) / ((km23 ^ 5.0) + (Ca_nM ^ 5.0))) + bm23))) 1, P23 = ((VP23 / (1.0 + (kp23 * (IP3_nM ^ 3.0)))) + bp23) 1, alpha23 = 1000 1, bp23 = 0.001 1, VP23 = 0.162 1, kp23 = 5e-09 1, Vm23 = 0.3545 1, km23 = 72 1, b23 = 2.2 1, bm23 = 0.042 1, a23 = 0.977517 1, V23 = 1.08e-06 1, k23 = 2000 1, ip3_Palk_scale_factor = 1 1
   in C
13. r24: Palk_C2 [C] <=> Palk_O4 [C]
   rate = ((Kf * Palk_C2) - (Kr * Palk_O4))
   with Kf = q24 s-1, Kr = q42 s-1, q24 = (7.84 * perms2pers) s-1, q42 = (3.6 * perms2pers) s-1
   in C
14. PIP2_buffering: PIP2_M [M] <=> boundPIP2_M [M]
   rate = ((Kf * PIP2_M) - (Kr * boundPIP2_M))
   with Kf = (( - 1.0 + foldPIP2) * speed_buffering) s-1, Kr = speed_buffering s-1, speed_buffering = 1000 s-1
   in M
15. L2beta: oxoM_EX [EX] + RGbeta_M [M] <=> RLGbeta_M [M]
   rate = (((Kf * oxoM_EX) * RGbeta_M) - (Kr * RLGbeta_M))
   with Kf = KfL2 s-1.uM-1, Kr = KrL2 s-1
   in M
16. NE_RLG: RLG_GDP_M [M] <=> RLGbeta_M [M] + GaGTP_M [M]
   rate = (Kf * RLG_GDP_M)
   with Kf = 0.65 s-1
   in M
17. NE_GaP: GaGDP_PLC_M [M] <=> GaGTP_PLC_M [M]
   rate = (4.7 * GaGDP_PLC_M)
   in M
18. PH_YFP_PIP2: PIP2_M [M] + PH_YFP_C [C] <=> PH_YFP_PIP2_M [M]
   rate = (((Kf * PIP2_M) * PH_YFP_C) - (Kr * PH_YFP_PIP2_M))
   with Kf = speed_PH_PIP2 s-1.uM-1, Kr = (KD_PH_PIP2 * speed_PH_PIP2) s-1
   in M
19. VSP: PIP2_M [M] <=> PI4P_M [M]
   rate = ((Kf * PIP2_M) - (Kr * PI4P_M))
   with Kf = (kVSP * foldPIP2) s-1, Kr = 0 s-1, kVSP = (VSPmax / (1.0 + exp((1.5 * qKT * (V - Vhalf))))) s-1, Vhalf = 0.1 V, V = (Vhold + (( - Vhold + Vstep) * (t > VSP_start) * (t < VSP_end))) V, VSPmax = 0 s-1, qKT = -40.5898 A.s3.kg-1.m-2, VSP_end = 150 s, Vstep = 0.1 V, Vhold = -0.06 V, VSP_start = 50 s
   in M
20. G1beta: Gbeta_M [M] + R_M [M] <=> RGbeta_M [M]
   rate = (((Kf * Gbeta_M) * R_M) - (Kr * RGbeta_M))
   with Kf = KfG1 um2.s-1.molecules-1, Kr = KrG1 s-1
   in M
21. DAGPase: DAG_M [M] <=> PA_2AG_M [M]
   rate = (Kf * DAG_M)
   with Kf = 0.05 s-1
   in M
22. PI4K_4Pase: PI_M [M] <=> PI4P_M [M]
   rate = ((Kf * PI_M) - (Kr * PI4P_M))
   with Kf = (foldPIP2 * ((K4_recover * (t > end)) + (K4_rest * (t < start)) + (K4_Oxo * (t >= start) * (t <= end)))) s-1, Kr = 0.03 s-1, K4_Oxo = (K4_rest + ((stim_4k - K4_rest + K4_base) * scale4K * (1.0 - exp(((100.0 - t) / tau_stim_onset))))) s-1, K4_rest = 0.00026 s-1, K4_recover = ((exp(((end - t) / tau_stim_recovery)) * scale4K * (stim_4k - K4_rest + K4_base)) + K4_rest) s-1, scale4K = 0.75 1, K4_base = 0.00023534 s-1
   in M
23. PH_YFP_IP3: IP3_C [C] + PH_YFP_C [C] <=> IP3_PH_YFP_C [C]
   rate = (((Kf * IP3_C) * PH_YFP_C) - (Kr * IP3_PH_YFP_C))
   with Kf = speed_PH_IP3 s-1.uM-1, Kr = (KD_PH_IP3 * speed_PH_IP3) s-1
   in C
24. IP3Pase_FDH: IP3_C [C] => (nothing)
   rate = (K_IP3ase * IP3_C)
   with K_IP3ase = (0.08 * r_FDH_IP3ase) s-1, r_FDH_IP3ase = 1 s-1
   in C
25. G2beta: RL_M [M] + Gbeta_M [M] <=> RLGbeta_M [M]
   rate = (((Kf * RL_M) * Gbeta_M) - (Kr * RLGbeta_M))
   with Kf = KfG2 um2.s-1.molecules-1, Kr = KrG2 s-1
   in M
26. PLCdiss: GaGDP_PLC_M [M] <=> Ga_GDP_M [M] + PLC_M [M]
   rate = ((Kf * GaGDP_PLC_M) - ((Kr * Ga_GDP_M) * PLC_M))
   with Kf = 0.71 s-1, Kr = 0 um2.s-1.molecules-1
   in M
27. L2: oxoM_EX [EX] + RG_GDP_M [M] <=> RLG_GDP_M [M]
   rate = (((Kf * oxoM_EX) * RG_GDP_M) - (Kr * RLG_GDP_M))
   with Kf = KfL2 s-1.uM-1, Kr = KrL2 s-1
   in M
28. PLCassoc: PLC_M [M] + GaGTP_M [M] <=> GaGTP_PLC_M [M]
   rate = (((Kf * PLC_M) * GaGTP_M) - (Kr * GaGTP_PLC_M))
   with Kf = 1 um2.s-1.molecules-1, Kr = 0 s-1
   in M
29. G1: G_GDP_M [M] + R_M [M] <=> RG_GDP_M [M]
   rate = (((Kf * G_GDP_M) * R_M) - (Kr * RG_GDP_M))
   with Kf = KfG1 um2.s-1.molecules-1, Kr = KrG1 s-1
   in M
30. PIP2bindKCNQ: KCNQ_M [M] + PIP2_M [M] <=> KCNQ_PIP2_M [M]
   rate = ((Kf * PIP2_M * KCNQ_M) - (Kr * KCNQ_PIP2_M))
   with Kr = (KD_PIP2_KCNQ * Kf) s-1, Kf = speed_PIP2_KCNQ um2.molecules-1.s-1, KD_PIP2_KCNQ = KA_PIP2_KCNQ molecules.um-2, KA_PIP2_KCNQ = 2000 molecules.um-2, speed_PIP2_KCNQ = 0.05 um2.molecules-1.s-1
   in M
31. PIP2hydr: PIP2_M [M] <=> IP3_C [C] + DAG_M [M]
   modifier: GaGTP_PLC_M [M] (raises the rate)
   rate = (PIP2_M * (PLC_basal + (K_plc * foldPIP2 * GaGTP_PLC_M)))
   in M
32. IP3_dialysis: IP3_pipette [EX] <=> IP3_C [C]
   rate = ((Kf * IP3_pipette) - (Kr * IP3_C))
   with Kf = (0.015 * (t > start) * k_pipette) molecules.um-2.s-1.uM-1, Kr = (0.015 * (t > start) * k_pipette) molecules.um-2.s-1.uM-1, k_pipette = 0 s-1
   in M
33. G2: G_GDP_M [M] + RL_M [M] <=> RLG_GDP_M [M]
   rate = (((Kf * G_GDP_M) * RL_M) - (Kr * RLG_GDP_M))
   with Kf = KfG2 um2.s-1.molecules-1, Kr = KrG2 s-1
   in M
34. reconstitution: Gbeta_M [M] + Ga_GDP_M [M] <=> G_GDP_M [M]
   rate = (Kf * Gbeta_M * Ga_GDP_M)
   with Kf = 1 um2.molecules-1.s-1
   in M
35. C1bindDAG: DAG_M [M] + C1_dom_C [C] <=> C1_DAG_M [M]
   rate = (((Kf * DAG_M) * C1_dom_C) - (Kr * C1_DAG_M))
   with Kf = speed_DAG_C1 s-1.uM-1, Kr = (KD_DAG_C1 * speed_DAG_C1) s-1
   in M
36. GTPase_GaP: GaGTP_PLC_M [M] <=> GaGDP_PLC_M [M]
   rate = (15.0 * GaGTP_PLC_M)
   in M
37. Oxo_appl: OxoM_conc_EX [EX] <=> oxoM_EX [EX]
   rate = ((Kf * OxoM_conc_EX) - (Kr * oxoM_EX))
   with Kf = (50.0 * (t > start) * (t < end)) s-1, Kr = (50.0 * (t > end)) s-1
   in EX
38. RyR_Palk: Ca_C [C] <=> Ca_Ca_store [Ca_store]
   rate = - (r_Palk * Palk_kRyR * PRyR * (Ca_Ca_store - Ca_C))
   with Palk_kRyR = 0.01 um.s-1, PRyR = (winf * (1.0 + ((Ca_C ^ 3.0) / (Kb ^ 3.0))) / (1.0 + ((Ka ^ 4.0) / (Ca_C ^ 4.0)) + ((Ca_C ^ 3.0) / (Kb ^ 3.0)))) 1, Ka = 0.372 uM, Kb = 0.636 uM, winf = ((1.0 + ((Ka ^ 4.0) / (Ca_C ^ 4.0)) + ((Ca_C ^ 3.0) / (Kb ^ 3.0))) / (1.0 + (1.0 / Kc) + ((Ka ^ 4.0) / (Ca_C ^ 4.0)) + ((Ca_C ^ 3.0) / (Kb ^ 3.0)))) 1, Kc = 0.0057 1
   in ERM
39. leak_Palk: Ca_C [C] <=> Ca_Ca_store [Ca_store]
   rate = - (r_Palk * Palk_ker * (Ca_Ca_store - Ca_C))
   with Palk_ker = 0.0001554 um.s-1
   in ERM
40. SERCA_Palk: Ca_C [C] <=> Ca_Ca_store [Ca_store]
   rate = (Palk_Vserca * r_Palk * (Ca_C ^ 2.0) / ((Kserca ^ 2.0) + (Ca_C ^ 2.0)))
   with Palk_Vserca = 1e-12 uM.um.s-1, Kserca = 0.4 uM
   in ERM
41. KCNQ2/3: K_EX [EX] <=> K_C [C]
   modifier: KCNQ_PIP2_M [M]
   rate = 0.0
   with carrierValence = 1 1, Popen = 0.5 1, surface = 1500 um2, drivingf = 0.055 V, Hill_gating = 2 1, conductance = 6.5 1.0E-12 S
   in M
42. ER_leak_flux_FDH: Ca_C [C] <=> Ca_Ca_store [Ca_store]
   rate = - (r_FDH * vL * (1.0 - (Ca_C / Ca_Ca_store)) * r_FDH)
   with vL = 0 uM.um.s-1
   in ERM
43. IP3R_flux_FDH: Ca_C [C] <=> Ca_Ca_store [Ca_store]
   modifier: IP3_C [C]
   rate = - (r_FDH * Jmax2 * (1.0 - (Ca_C / Ca_Ca_store)) * pow((h * IP3_C * Ca_C / (IP3_C + KD_IP3_IP3R) / (Ca_C + KD_act_Ca_IP3R)),3.0))
   with Jmax2 = 200 uM.um.s-1
   in ERM
44. SERCA_flux_FDH: Ca_C [C] <=> Ca_Ca_store [Ca_store]
   rate = (r_FDH * vP * (Ca_C ^ 2.0) / ((kP ^ 2.0) + (Ca_C ^ 2.0)))
   with kP = 1.3 uM, vP = 0.3 uM.um.s-1
   in ERM
45. IP3R_Palk: Ca_C [C] <=> Ca_Ca_store [Ca_store]
   modifier: Palk_O4 [C]
   rate = - (r_Palk * Palk_kIP3R * Palk_O4 * removeuM * (Ca_Ca_store - Ca_C))
   with Palk_kIP3R = 0.04 um.s-1
   in ERM

Parameters
KfL1 = (KrL1 / KL1) uM-1.s-1; KrL1 = 5.55556 s-1; KfG1 = (0.1 * KfG2) um2.molecules-1.s-1; KfG2 = 0.0026666 um2.molecules-1.s-1; KrG2 = 0.68 s-1; KfL2 = KfL1 uM-1.s-1; KrL2 = (KL2 * KfL2) s-1; allRL = (RL_M + RLG_GDP_M + RLGbeta_M) molecules.um-2; KrG1 = (KfG1 * KG1) s-1; alpha = 100 1; KL1 = 2 uM; KL2 = (KL1 / alpha) uM
KG1 = (KG2 * alpha) molecules.um-2; KG2 = (KrG2 / KfG2) molecules.um-2; allRGbeta = (RG_GDP_M + RLG_GDP_M + RLGbeta_M + RGbeta_M) molecules.um-2; allGabg = (G_GDP_M + RG_GDP_M + RLG_GDP_M) molecules.um-2; allGaPLC = (GaGTP_PLC_M + GaGDP_PLC_M) molecules.um-2; allPIP2M = (PIP2_M + KCNQ_PIP2_M + PH_YFP_PIP2_M + boundPIP2_M) molecules.um-2; allPH_cytoplasm = (PH_YFP_C + IP3_PH_YFP_C) uM; speed_PH_PIP2 = 1 uM-1.s-1; KD_PH_PIP2 = 2 uM; speed_PH_IP3 = 10 uM-1.s-1; KD_PH_IP3 = 0.1 uM; K_plc = 0.2 um2.molecules-1.s-1
PLC_basal = 0 s-1; start = 100 s; end = 120 s; foldPIP2 = 3 1; KD_act_Ca_IP3R = 0.2 uM; KD_IP3_IP3R = 0.1 uM; IP3R = pow((h * IP3_C * Ca_C / (IP3_C + KD_IP3_IP3R) / (Ca_C + KD_act_Ca_IP3R)),3.0) 1; KD_DAG_C1 = 0.2 uM; speed_DAG_C1 = 10 uM-1.s-1; activePKC = (DAG_M * PIP2_M / ((DAG_M + (1000.0 * KD_DAG_C1)) * (PIP2_M + (1000.0 * KD_PH_PIP2)))) 1; h = (noninactiveIP3R / (noninactiveIP3R + inactiveIP3R)) 1; stim_4k = (stim_4k_max / (1.0 + exp( - (277.77777777777777 * ( - 0.0175 + OxoMforKinases))))) s-1
stim_4k_max = 0.0023647 s-1; stim_5K_max = 0.1819 s-1; stim_5k = (stim_5K_max / (1.0 + exp( - (277.77777777777777 * ( - 0.0175 + OxoMforKinases))))) s-1; tau_stim_onset = 1 s; tau_stim_recovery = 5 s; k5k_base = 0.0181 s-1; OxoMforKinases = 0 uM; all_IP3 = (IP3_C + IP3_LibraVIII_C + IP3_PH_YFP_C) uM; r_FDH = 1 1; r_Palk = 0 1; perms2pers = 1000 s-1; uM2nM = 1000 uM-1
removeuM = 1 uM-1